Organism: Clostridium botulinum (strain ATCC 19397 / Type A)

Sub-pathway: CoA from (R)-pantothenate
Step 1 of 5: Type III pantothenate kinase, gene coaX (CLB_3597), UniProt A7FZA9, EC 2.7.1.33
  (R)-pantothenate + ATP = (R)-4'-phosphopantothenate + ADP + H(+) [RHEA:16373]
  Cofactors: NH4(+), K(+)
  Location: Cytoplasm
  Function: Catalyzes the phosphorylation of pantothenate (Pan), the first step in CoA biosynthesis.
  Evidence for the pathway: by sequence model
Step 4 of 5: Phosphopantetheine adenylyltransferase, gene coaD (CLB_2366), UniProt A7FW59, EC 2.7.7.3
  (R)-4'-phosphopantetheine + ATP + H(+) = 3'-dephospho-CoA + diphosphate [RHEA:19801]
  Cofactors: Mg(2+)
  Location: Cytoplasm
  Function: Reversibly transfers an adenylyl group from ATP to 4'-phosphopantetheine, yielding dephospho-CoA (dPCoA) and pyrophosphate.
  Evidence for the pathway: by sequence model

Pathway: coenzyme A biosynthesis (cofactor biosynthesis) in Clostridium botulinum (strain ATCC 19397 / Type A).
